Reaction: 5-phospho-alpha-D-ribose 1-diphosphate + NAC = nicotinate beta-D-ribonucleotide + diphosphate
Not balanced or not checked.
Compounds:
- 5-phospho-alpha-D-ribose 1-diphosphate (MNXM1104453; chebi:58017), C5H8O14P3, charge -5, SMILES O=P([O-])([O-])OC[C@H]1O[C@H](OP(=O)([O-])OP(=O)([O-])[O-])[C@H](O)[C@@H]1O
- NAC (MNXM8931; chebi:7421), C17H18N2O2, charge 0, SMILES CC(=O)NC1=CC=C(C(=O)NC2=C(C)C=CC=C2C)C=C1
- nicotinate beta-D-ribonucleotide (MNXM1108016; chebi:57502), C11H12NO9P, charge -2, SMILES O=C([O-])C1=CC=C[N+]([C@@H]2O[C@H](COP(=O)([O-])[O-])[C@@H](O)[C@H]2O)=C1
- diphosphate (MNXM11; chebi:33019), HO7P2, charge -3, SMILES [H]OP(=O)([O-])OP(=O)([O-])[O-]

The same reaction in each source database:
- ModelSEED: H+ + PRPP + NAC = PPi + Nicotinate ribonucleotide

Names: NAPRTase; NAPRT

Source identifiers: ModelSEED rxn13859
MetaNetX MNXR137773
